Pentose phosphate pathway in Enterobacter cloacae

Class: Carbohydrate degradation

Sub-pathway: D-ribose 5-phosphate from D-ribulose 5-phosphate (non-oxidative stage)
Step 1 of 1: Ribose-5-phosphate isomerase A, gene rpiA, UniProt Q8RLY6, EC 5.3.1.6
  aldehydo-D-ribose 5-phosphate = D-ribulose 5-phosphate [RHEA:14657]
  Function: Catalyzes the reversible conversion of ribose-5-phosphate to ribulose 5-phosphate.
  Evidence for the pathway: by sequence model
